Possible Homo sapiens genes, matched automatically to the figure's text: LDHA, GOT1, ACLY, ACSF2, ACSF3

Caption: Model of redox homeostasis and metabolic changes during the adaptation to proteasome inhibitors. Excessive proteotoxic stress is the major mechanism of cytotoxicity of proteasome inhibitors in myeloma. The level of proteotoxic stress results from the degree of imbalance between proteasomal load and proteasomal proteolytic capacity. The proteasomal load of misfolded protein is tightly connected to the protein-folding capacity of the ER, which in turn relies on proper redox conditions. NAD(P)H is critical for providing oxidizing equivalents and thus for minimizing the proteasomal load in proteasome inhibitor-adapted myeloma cells that are viable with extremely low proteasome activity while producing high paraprotein amounts. NAD(P)H is mostly provided from intermediates of the TCA (Krebs Cycle), for example, malate–pyruvate and mitochondrial isocitrate dehydrogenase reactions, which we found consistently upregulated in proteasome inhibitor-adapted myeloma cells. In line with this, multiple other enzymes that are involved in NAD(P)H generation were upregulated, while enzymes mediating lipid biosynthesis from Acetyl-CoA, which removes tricarboxylic acid intermediates from the Krebs Cycle and thus decreases NAD(P)H generation, are downregulated. This way, we hypothesize that maximum NAD(P)H-producing intermediates may be provided, limiting proteotoxic stress in adapted/resistant cells. Cancer cells often use the faster, but less efficient, pathway for ATP production to generate ATP via pyruvate–lactate conversion (Warburg effect). When this is inhibited using the specific inhibitor of LDHA, FX-11, the sensitivity of myeloma cells to proteasome inhibitors decreases, presumably because glucose metabolism entirely switches to the TCA cycle, increasing NAD(P)H production and reducing proteotoxic stress. Upregulation of ABCB1 decreases proteotoxic stress via reduced intracellular concentrations of proteasome inhibitors, which can be reversed by specific ABCB1 inhibitors Verapamil or Reserpine. ABCB1, ATP-binding cassette, sub-family B (MDR/TAP) member 1; ACLY, ATP Citrate Lyase; ACSF2, Acyl-CoA synthetase family member 2; ACSF3, Acyl-CoA synthetase family member 3; ARE, antioxidant response elements; BVLRA, biliverdin reductase; CoQ, coenzyme Q; CoQH2, coenzyme Q-reduced; CytC, cytochrome C; GSSG, oxidized glutathione; GSH, reduced glutathione; GOT1, glutamic-oxaloacetic transaminase 1; GPX, glutathione peroxidase; LDHA, lactate dehydrogenase; NQO1, NAD[P]H dehydrogenase, quinone1; NRF2, nuclear factor (erythroid-derived 2)-like 2; PDI, protein disulfide isomerase; PEP, phosphoenolpyruvate; PI, proteasome inhibitors; PKM, pyruvate kinase, muscle; PRDX, peroxiredoxin; ROS, reactive oxygen species; SOD, superoxide dismutase; UQ, ubiquinone.
Paper: Proteasome inhibitor-adapted myeloma cells are largely independent from proteasome activity and show complex proteomic changes, in particular in redox and energy metabolism. G P Soriano, et al. Leukemia. 2016 Nov;30(11):2198-2207. PMC5097071, F6
Pathway figure: Redox homeostasis and metabolic changes during the adaptation to proteasome inhibitors
